SEED subsystem: COG1565

Functional roles, each with the reactions it catalyses.

GTP cyclohydrolase I (EC 3.5.4.16) type 1
  H2O + GTP => Formate + H+ + 7,8-Dihydroneopterin 3'-triphosphate (rxn00299)
  H2O + GTP <=> Formamidopyrimidine nucleoside triphosphate (rxn00302)
  2,5-Diamino-6-(5'-triphosphoryl-3',4'-trihydroxy-2'-oxopentyl)- amino-4-oxopyrimidine => H2O + 7,8-Dihydroneopterin 3'-triphosphate (rxn03174)
  H2O + Formamidopyrimidine nucleoside triphosphate <=> Formate + H+ + 2,5-Diaminopyrimidine nucleoside triphosphate (rxn03419)
  2,5-Diaminopyrimidine nucleoside triphosphate <=> 2,5-Diamino-6-(5'-triphosphoryl-3',4'-trihydroxy-2'-oxopentyl)- amino-4-oxopyrimidine (rxn03421)
GTP cyclohydrolase I (EC 3.5.4.16) type 2
  H2O + GTP => Formate + H+ + 7,8-Dihydroneopterin 3'-triphosphate (rxn00299)
  H2O + GTP <=> Formamidopyrimidine nucleoside triphosphate (rxn00302)
  2,5-Diamino-6-(5'-triphosphoryl-3',4'-trihydroxy-2'-oxopentyl)- amino-4-oxopyrimidine => H2O + 7,8-Dihydroneopterin 3'-triphosphate (rxn03174)
  H2O + Formamidopyrimidine nucleoside triphosphate <=> Formate + H+ + 2,5-Diaminopyrimidine nucleoside triphosphate (rxn03419)
  2,5-Diaminopyrimidine nucleoside triphosphate <=> 2,5-Diamino-6-(5'-triphosphoryl-3',4'-trihydroxy-2'-oxopentyl)- amino-4-oxopyrimidine (rxn03421)
6-pyruvoyl tetrahydrobiopterin synthase (EC 4.2.3.12)
  7,8-Dihydroneopterin 3'-triphosphate <=> Triphosphate + 6-Pyruvoyltetrahydropterin (rxn02986)
FolM Alternative dihydrofolate reductase 1
  NADP + Tetrahydrofolate <=> NADPH + H+ + Dihydrofolate (rxn00686)
  NADP + Dihydrofolate <=> NADPH + H+ + Folate (rxn01602)
Dihydroneopterin aldolase (EC 4.1.2.25)
  Dihydroneopterin <=> Glycolaldehyde + 6-hydroxymethyl dihydropterin (rxn02504)
2-amino-4-hydroxy-6-hydroxymethyldihydropteridine pyrophosphokinase (EC 2.7.6.3)
  ATP + 6-hydroxymethyl dihydropterin <=> AMP + H+ + 2-Amino-4-hydroxy-6-hydroxymethyl-7-8-dihydropteridinediphosphate (rxn02503)
Pterin-4-alpha-carbinolamine dehydratase (EC 4.2.1.96)
  4a-Hydroxytetrahydrobiopterin <=> H2O + Dihydrobiopterin (rxn03236)

Class: Experimental Subsystems